RHEA:14197: aspartate--ammonia ligase (ADP-forming)

Enzyme classification: EC 6.3.1.4, aspartate--ammonia ligase (ADP-forming)
Equation: L-aspartate + NH4(+) + ATP = L-asparagine + ADP + phosphate + H(+)
Participants:
- L-aspartate [L-aspartate(1−)]: CHEBI:29991; formula C4H6NO4, charge -1; SMILES [NH3+][C@@H](CC(=O)[O-])C(=O)[O-]
- NH4(+) [ammonium]: CHEBI:28938; formula H4N, charge 1; SMILES [NH4+]
- ATP [ATP(4−)]: CHEBI:30616; formula C10H12N5O13P3, charge -4; SMILES Nc1ncnc2c1ncn2[C@@H]1O[C@H](COP(=O)([O-])OP(=O)([O-])OP(=O)([O-])[O-])[C@@H](O)[C@H]1O
- L-asparagine [L-asparagine zwitterion]: CHEBI:58048; formula C4H8N2O3, charge 0; SMILES NC(=O)C[C@H]([NH3+])C(=O)[O-]
- ADP [ADP(3−)]: CHEBI:456216; formula C10H12N5O10P2, charge -3; SMILES Nc1ncnc2c1ncn2[C@@H]1O[C@H](COP(=O)([O-])OP(=O)([O-])[O-])[C@@H](O)[C@H]1O
- phosphate [hydrogenphosphate]: CHEBI:43474; formula HO4P, charge -2; SMILES O=P([O-])([O-])O
- H(+) [hydron]: CHEBI:15378; formula H, charge 1; SMILES [H+]
Reaction SMILES (left to right): [NH3+][C@@H](CC(=O)[O-])C(=O)[O-].[H][N+]([H])([H])[H].NC1=NC=NC2=C1N=CN2[C@@H]1O[C@H](COP(=O)([O-])OP(=O)([O-])OP(=O)([O-])[O-])[C@@H](O)[C@H]1O>>NC(=O)C[C@H]([NH3+])C(=O)[O-].NC1=NC=NC2=C1N=CN2[C@@H]1O[C@H](COP(=O)([O-])OP(=O)([O-])[O-])[C@@H](O)[C@H]1O.O=P([O-])([O-])O.[H+]
Status: approved, chemically balanced.
Gene Ontology function: GO:0047478 aspartate-ammonia ligase (ADP-forming) activity
Cross-references: MetaCyc 6.3.1.4-RXN; KEGG R00482

Literature: PMID:5820987
